Organism: Oryza sativa

Steps in order, forming a cycle whose starting point here is arbitrary:

Step 1. psoralen+NADPH+H2O->bergaptol+NADP+
Equation: psoralen + NADPH + H+ + H2O → bergaptol + NADP+
Takes place in: cytosol
Followed by: step 2

Step 2. 5-hydroxyfuranocoumarin 5-O-methyltransferase
Equation: bergaptol + AdoMet → bergapten + AdoHcy
Takes place in: cytosol
Where:
  AdoMet = S-adenosyl-L-methionine zwitterion
  bergapten = 5-methoxypsoralen
  AdoHcy = S-adenosyl-L-homocysteine zwitterion
Followed by: step 3

Step 3. umbelliferone+dimethylallyl-PP->demethylsuberosin+diphosphate
Umbelliferone is converted into demethylsuberosin by enzymatic activity of a prenyl transferase.
Equation: umbelliferone + DMAPP → demethylsuberosin + PPi
Takes place in: cytosol
Catalyst: Prenyltransferase, prenyltransferase activity (EC 2.5.1)
Where:
  DMAPP = prenyl diphosphate
  Prenyltransferase = any of prenyltransferase (LOC_OS08G29910.1), TRAF-type zinc finger family protein (LOC_OS12G08070.1), TRAF-type zinc finger family protein (LOC_OS02G39290.1), para-hydroxybenzoate--polyprenyltransferase (LOC_OS08G23320.1) (Os08g0322600), TRAF-type zinc finger family protein//prenyltransferase (LOC_OS04G14110.1), TRAF-type zinc finger family protein (LOC_OS05G23950.1) (LOC9271601), para-hydroxybenzoate--polyprenyltransferase (LOC_OS08G29970.1), TRAF-type zinc finger family protein (LOC_OS04G14190.1) (LOC4335190), prenyltransferase (LOC_OS03G09060.1) (Os03g0190100)
Followed by: step 4

Step 4. demethylsuberosin+O2+NADPH->marmesin+NADP++H2O
Equation: demethylsuberosin + O2 + NADPH + H+ → marmesin + NADP+ + H2O
Takes place in: cytosol
Followed by: step 5

Step 5. marmesin+NADPH+O2->psoralen+NADP++acetone+H2O
Equation: marmesin + NADPH + H+ + O2 → psoralen + NADP+ + acetone + H2O
Takes place in: cytosol
Followed by: step 1

Genes (9): LOC4335190, LOC9271601, LOC_OS04G14110, LOC_OS08G29970.1, LOC_Os02g39290, LOC_Os08g29910, LOC_Os12g08070, Os03g0190100, Os08g0322600

Pathway: Linear furanocoumarin biosynthesis
Plant Reactome R-OSA-1119353; GO: coumarin biosynthetic process (GO:0009805)

Part of: Secondary metabolism

linear furanocoumarin biosynthesis
Developed by Gramene.org